Type: protein
Organism: Homo sapiens

Curated causal relations that act on it:
TTC19 (Tetratricopeptide repeat protein 19, mitochondrial) up-regulates the activity of [this protein] by binding; target in ESCRT-III.
  Evidence (PMID 20208530; Homo sapiens, HeLa cell): We show that PtdIns(3)P localizes to the midbody during cytokinesis and recruits a centrosomal protein, FYVE-CENT (ZFYVE26), and its binding partner TTC19, which in turn interacts with [this protein], an endosomal sorting complex required for transport (ESCRT)-III subunit implicated in the abscission step of cytokinesis. On the basis of these data and the high-content microscopy described above, we propose that PtdIns(3)P controls the KIF13A-dependent recruitment of FYVE-CENT and TTC19 to the midbody, and that TTC19 is the most downstream effector of the three, possibly controlling the function of [this protein].

Regulated entity: CHMP4B
Identifier: Q9H444
Protein name: Charged multivesicular body protein 4b